ifnphi3 (ZFIN:ZDB-GENE-071128-2)
GO-CAM causal activity model. Organism: Danio rerio.

Annotated activities:
- ifnphi3 acts causally upstream of or within response to virus [PMID 27496972]
- ifnphi3 acts causally upstream of or within defense response to virus [PMID 19265122]